Organism: Homo sapiens
Source: Surfaceome, subclasses

Members (4):
1. LRRC37A, LRRC37A2, LRRC37A3, LRRC37B

Category: LRRC37;Unknown_function